A compound

[Properties]
Formula: C18H31N3O13P2
Exact mass: 559.1332
Mol weight: 559.40

[Reactions]
this compound + 3-O-alpha-Mycarosylerythronolide B <=> Erythromycin D + dTDP (R05531, EC 2.4.1.278)
dTDP-3-amino-3,4,6-trideoxy-D-glucose + 2 S-Adenosyl-L-methionine <=> this compound + 2 S-Adenosyl-L-homocysteine (R06427, EC 2.1.1.234)
L-Oleandrosyl-oleandolide + this compound <=> Oleandomycin + dTDP (R06457)
10-Deoxymethynolide + this compound <=> 10-Deoxymethymycin + dTDP (R06460, EC 2.4.1.277)
Narbonolide + this compound <=> Narbomycin + dTDP (R06461, EC 2.4.1.277)
this compound + Protomycinolide IV <=> Mycinamicin VIII + dTDP (R10876, EC 2.4.1.-)

[Pathways]
Biosynthesis of 12-, 14- and 16-membered macrolides (map00522)
Polyketide sugar unit biosynthesis (map00523)
Metabolic pathways (map01100)
Biosynthesis of secondary metabolites (map01110)
Biosynthesis of nucleotide sugars (map01250)

[Modules]
dTDP-D-desosamine biosynthesis (M00797)

[Classification]
Nucleotide sugars [br08020.html] > Monosaccharides vs nucleotides

This compound is dTDP-D-desosamine.
KEGG compound C11911
Also called: dTDP-3-dimethylamino-3,4,6-trideoxy-D-glucose; dTDP-alpha-D-desosamine; dTDP-3-dimethylamino-3,4,6-trideoxy-alpha-D-glucose; dTDP-3-dimethylamino-3,4,6-trideoxy-alpha-D-glucopyranose

[Cross-references]
PubChem: 14073
ChEBI: 27948
J-GLOBAL: J1.336.798A
